Pathway figure: IPA generates IL-17C interactome
Paper: Toll-Like Receptor 5 Engagement Induces Interleukin-17C Expression in Intestinal Epithelial Cells. Eunok Im, et al. J Interferon Cytokine Res. 2012 Dec;32(12):583-591. PMC3514012, F5
Text mining of the figure suggests these Homo sapiens genes: NFKBIA, NFKB2, IRAK2, LCN2, GZMB, NFKB1, IL36G, CXCL2, TRAF3IP2, CSF2, CCL2, IFNG, IL32, IRF1, IL23A, IL17C

Caption: IPA generates IL-17C interactome. (A, B) A list of differentially expressed genes was obtained by comparing the full microarray data between NCM460-control+Veh. and NCM460-control+Fla. With the dataset, IL-17C regulatory interaction network mapping in the mammalian system was carried out with IPA, providing 2 potential networks linked with IL-17C. Solid and dashed lines represent direct interactions and indirect interactions, respectively. IPA, Ingenuity Pathway Analysis CCL2, chemokine (C-C motif) ligand 2; CCL3, chemokine (C-C motif) ligand 3; CCL4, chemokine (C-C motif) ligand 4; CCL20, chemokine (C-C motif) ligand 20; CSF2, colony stimulating factor 2; CX3CL1, chemokine (C-X3-C motif) ligand 1; CXCL1, chemokine (C-X-C motif) ligand 1; CXCL2, chemokine (C-X-C motif) ligand 2; CXCL3, chemokine (C-X-C motif) ligand 3; DEFB4A, defensin beta 4A; DEFB4B, defensin beta 4B; IFN gamma, interferon gamma; IKK, inhibitor kappa B kinase; IL1A, interleukin-1 alpha; IL1B, interleukin-1 beta; IL8, interleukin 8; IL12, interleukin 12; IL23A, interleukin 23, alpha, subunit p19; IL32, interleukin 32; IL36G, interleukin 36 gamma; IRAK2, interleukin-1 receptor-associated kinase-like 2; IRF1, interferon regulatory factor 1; GZMB, granzyme B; LCN2, lipocalin-2; LTB, lymphotoxin-beta; MAPK, mitogen-activated protein kinases; NF-κB, nuclear factor kappa B; NFKB1, nuclear factor kappa B (p105/p50); NFKB1A, inhibitor kappa B alpha (IκBα); PTGS2, prostaglandin-endoperoxide synthase 2; REL, nuclear factor kappa B (c-Rel); RELB, nuclear factor kappa B (RelB); SAA, serum amyloid A; SERPINB9, serpin peptidase inhibitor, clade B, member 9; TNF, tumor necrosis factors; TNFAIP3, tumor necrosis factor, alpha-induced protein 3; TRAF1, tumor necrosis factor receptor-associated factor 1; TRAF3IP2, tumor necrosis factor receptor-associated factor 3 interacting protein 2.
